ACTB: innate immunity interactions
Curated in InnateDB. Organism: Homo sapiens.

PLA2G4A physically associates with ACTB (physical association). anti bait coimmunoprecipitation, platelet, peripheral blood, PMID 18948217